A KEGG ortholog group

## Pathways
  Endocrine resistance (map01522)
  ErbB signaling pathway (map04012)
  GnRH signaling pathway (map04912)
  Estrogen signaling pathway (map04915)
  Parathyroid hormone synthesis, secretion and action (map04928)
  Epithelial cell signaling in Helicobacter pylori infection (map05120)
  Coronavirus disease - COVID-19 (map05171)
  Proteoglycans in cancer (map05205)
  Bladder cancer (map05219)

## Functional classification
  KEGG Orthology (KO) > Brite Hierarchies > Protein families: signaling and cellular processes > Glycosaminoglycan binding proteins
  Glycosaminoglycan binding proteins > Heparan sulfate / Heparin > Growth factors/receptors

The ortholog described above: heparin-binding EGF-like growth factor
KEGG ortholog K08523
Symbol: HBEGF

## Genes in model organisms
  Homo sapiens (human): HBEGF
  Mus musculus (house mouse): Hbegf
  Rattus norvegicus (rat): Hbegf
  Danio rerio (zebrafish): hbegfb, hbegfa

## References
  Higashiyama S et al. A heparin-binding growth factor secreted by macrophage-like cells that is related to EGF. Science 251:936-9 (1991) PMID:1840698
  Iwamoto R and Mekada E. Heparin-binding EGF-like growth factor: a juxtacrine growth factor. Cytokine Growth Factor Rev 11:335-44 (2000) doi:10.1016/S1359-6101(00)00013-7
